Enzyme class EC 6.6.-.-: Ligases > Forming nitrogen-metal bonds

Members:

- EC 6.6.1.-: Forming coordination complexes
